MNXR202661: reaction in the MetaNetX namespace

Reaction: (2S)-2-hydroxy-2-(4-methoxyphenyl)acetonitrile = 4-methoxybenzaldehyde + hydrogen cyanide
Mass and charge balanced.
Compounds:
- (2S)-2-hydroxy-2-(4-methoxyphenyl)acetonitrile (MNXM1379823; chebi:197328), C9H9NO2, charge 0, SMILES COC1=CC=C([C@H](O)C#N)C=C1
- 4-methoxybenzaldehyde (MNXM20164; chebi:28235), C8H8O2, charge 0, SMILES COC1=CC=C(C=O)C=C1
- hydrogen cyanide (MNXM727657; chebi:18407), CHN, charge 0, SMILES [H]C#N

The same reaction in each source database:
- Rhea 77447: 4-methoxybenzaldehyde + hydrogen cyanide = (2S)-2-hydroxy-2-(4-methoxyphenyl)acetonitrile
